ModelSEED model template for archaea, version 6. Each reaction is followed by the functional roles that bring it into a model.

H2O + NAD + p-Hydroxybenzaldehyde <=> NADH + 2 H+ + 4-Hydroxybenzoate (rxn00957; conditional)
H2O + NADP + p-Hydroxybenzaldehyde <=> NADPH + 2 H+ + 4-Hydroxybenzoate (rxn00958; conditional)
NAD + Phenylcarbinol <=> NADH + H+ + Benzaldehyde (rxn01293; conditional)
H2O + NAD + Benzaldehyde <=> NADH + 2 H+ + Benzoate (rxn01032; conditional)
4-Methylmuconolactone <=> 3-Methylmuconolactone (rxn03109; conditional)
NADH + O2 + H+ + Tosylate => H2O + NAD + 4-Sulfobenzyl alcohol (rxn03593; conditional)
NAD + 4-Sulfobenzyl alcohol <=> NADH + H+ + 4-Sulfobenzaldehyde (rxn03583; conditional)
H2O + NAD + 4-Sulfobenzaldehyde <=> NADH + 2 H+ + 4-Sulfobenzoate (rxn03584; conditional)
NADH + O2 + H+ + 4-Sulfobenzoate => NAD + Sulfite + Protocatechuate (rxn01197; conditional)
NADH + O2 + H+ + Tosylate => NAD + Sulfite + 4-Methylcatechol (rxn03606; conditional)
O2 + 4-Methylcatechol => 2 H+ + 3-Methyl-cis,cis-muconate (rxn03611; conditional)
4-Methylmuconolactone <=> H+ + 3-Methyl-cis,cis-muconate (rxn03612; conditional)
H2O + E-Phenylitaconyl-CoA <=> (Hydroxymethylphenyl)succinyl-CoA (rxn03878; conditional)
NAD + (Hydroxymethylphenyl)succinyl-CoA <=> NADH + H+ + Benzoylsuccinyl-CoA (rxn03860; conditional)
CoA + Benzoylsuccinyl-CoA <=> H+ + Succinyl-CoA + Benzoyl-CoA (rxn03867; conditional)
H+ + Succinyl-CoA + Benzylsuccinate <=> Succinate + Benzylsuccinyl-CoA (rxn03868; conditional)
O2 + 2 H+ + Toluol + Reducedferredoxin => H2O + Phenylcarbinol + Oxidizedferredoxin (rxn11959; conditional)
NADH + O2 + H+ + Toluol => NAD + Toluene-cis-dihydrodiol (rxn02539; conditional)
NAD + Toluene-cis-dihydrodiol <=> NADH + H+ + 3-Methylcatechol (rxn02860; conditional)
H2O + NADP + Benzaldehyde <=> NADPH + 2 H+ + Benzoate (rxn01033; conditional)
NADPH + O2 + H+ + Toluol => H2O + NADP + o-Cresol (rxn02540; conditional)
NADPH + O2 + H+ + o-Cresol => H2O + NADP + 3-Methylcatechol (rxn02577; conditional)
NADPH + O2 + H+ + Toluol => H2O + NADP + m-Cresol (rxn02541; conditional)
NADPH + O2 + H+ + m-Cresol => H2O + NADP + 3-Methylcatechol (rxn02545; conditional)
NADP + 3-Hydroxybenzyl alcohol <=> NADPH + H+ + 3-Hydroxybenzaldehyde (rxn02887; conditional)
H2O + NADP + 3-Hydroxybenzaldehyde <=> NADPH + 2 H+ + 3-Hydroxybenzoate (rxn07481; conditional)
H2O + NAD + 3-Hydroxybenzaldehyde <=> NADH + 2 H+ + 3-Hydroxybenzoate (rxn07482; conditional)
Fumarate + Toluol <=> Benzylsuccinate (rxn03877; conditional)
NADH + O2 + H+ + m-Cresol => H2O + NAD + 3-Hydroxybenzyl alcohol (rxn07480; conditional)

These steps belong to the pathway Toluene degradation.